One subsystem of OptFlux repository model iIN800, a genome-scale metabolic model of Saccharomyces cerevisiae S288C: 4 reactions and 4 genes.

reaction | equation | compartment | EC | gene rule | PMID
(DL)-glycerol-3-phosphatase 2 | sn-glycerol 3-phosphate_C3H9O6P → phosphate_H3O4P + glycerol_C3H8O3 | cytosol | 3.1.3.- | GPP2 | -
Chitin deacetylase 2 | chitin → chitosan + acetate_C2H4O2 | cytosol | 3.5.1.41 | CDA2 | -
Chitin deacetylase 1 | chitin → chitosan + acetate_C2H4O2 | cytosol | 3.5.1.41 | CDA1 | -
(DL)-glycerol-3-phosphatase 1 | sn-glycerol 3-phosphate_C3H9O6P → phosphate_H3O4P + glycerol_C3H8O3 | cytosol | 3.1.3.- | GPP1 | -

Genes: GPP2, CDA2, CDA1, GPP1

Subsystem: Aminosugars metabolism